MNXR177547: angelicin synthase

Reaction: H(+) (MNXM1) + O2 (MNXM735438) + (R)-columbianetin (MNXM735873) + NADPH (MNXM738702) = angelicin (MNXM3913) + acetone (MNXM398) + NADP(+) (MNXM5) + 2 H2O (WATER)
Mass and charge balanced.
Compounds:
- H(+) (MNXM1; mnx:PROTON), H, charge 1, SMILES [H+]
- O2 (MNXM735438; chebi:15379), O2, charge 0, SMILES O=O
- (R)-columbianetin (MNXM735873; chebi:3828), C14H14O4, charge 0, SMILES CC(C)(O)[C@H]1CC2=C(C=CC3=C2OC(=O)C=C3)O1
- NADPH (MNXM738702; chebi:57783), C21H26N7O17P3, charge -4, SMILES NC(=O)C1=CN([C@@H]2O[C@H](COP(=O)([O-])OP(=O)([O-])OC[C@H]3O[C@@H](N4C=NC5=C4N=CN=C5N)[C@H](OP(=O)([O-])[O-])[C@@H]3O)[C@@H](O)[C@H]2O)C=CC1
- angelicin (MNXM3913; chebi:28928), C11H6O3, charge 0, SMILES O=C1C=CC2=CC=C3OC=CC3=C2O1
- acetone (MNXM398; chebi:15347), C3H6O, charge 0, SMILES CC(C)=O
- NADP(+) (MNXM5; chebi:58349), C21H25N7O17P3, charge -3, SMILES NC(=O)C1=CC=C[N+]([C@@H]2O[C@H](COP(=O)([O-])OP(=O)([O-])OC[C@H]3O[C@@H](N4C=NC5=C4N=CN=C5N)[C@H](OP(=O)([O-])[O-])[C@@H]3O)[C@@H](O)[C@H]2O)=C1
- H2O (WATER; mnx:WATER), H2O, charge 0, SMILES [H]O[H]
EC numbers: 1.14.13.115 (Transferred entry: 1.14.14.148)

The same reaction in each source database:
- ModelSEED rxn25768 (angelicin synthase; (+)-columbianetin,NADPH:oxygen oxidoreductase; CYP71AJ4 (gene name); RXN-9689.c): NADPH + O2 + H+ + Columbianetin = 2 H2O + NADP + Acetone + Angelicin
